EC 1.1.1.280: (S)-3-hydroxyacid-ester dehydrogenase (BRENDA)
Synonyms: 2-methyl-3-oxobutanoate reductase, 3-oxo ester (S)-reductase, EC 1.2.1.56, reductase, 3-oxo ester (S)-

Heidlas, J.; Engel, K.H.; Tressl, R. Purification and characterization of two oxidoreductases involved in the enantioselective reduction of 3-oxo, 4-oxo and 5-oxo esters in bakers yeast (1988), Eur. J. Biochem., 172, 633-639.
Organisms: Saccharomyces cerevisiae
Substrates and products: 4-oxopentanoate + NADPH -> (S)-4-hydroxypentanoate + NADP+; 5-oxohexanoate + NADPH -> (S)-5-hydroxyhexanoate + NADP+; ethyl 3-oxobutyrate + NADPH -> ethyl (S)-3-hydroxybutyrate + NADP+; ethyl 3-oxohexanoate + NADPH -> ethyl (S)-3-hydroxyhexanoate + NADP+
Cofactors: NADPH (specific for)
Inhibitors (-): 8-hydroxyquinoline 5-sulfonic acid; dipicolinate; HgCl2; o-phenanthroline
KM: 0.9 mM for ethyl 3-oxobutyrate; 5.3 mM for ethyl 3-oxohexanoate; 13.1 mM for 5-Oxohexanoate; 17.1 mM for 4-oxopentanoate
Specific activity: 0.411 µmol/min/mg
Localisation: cytosol
Subunits: dimer (2 * 24000, SDS-PAGE)
Molecular weight: 24000 Da (2 * 24000, SDS-PAGE); 48000-50000 Da (gel filtration)
pH optimum: 6.9
Purification: using streptomycin sulfate treatment, Sephadex G-25 filtration, DEAE-Sepharose CL-6B chromatography, Sephadex G-150 filtration, Sepharose 6B filtration and hydroxyapatite chromatography

Miya, H.; Kawada, M.; Sugiyama, Y. Purification and Characterization of Ethyl 2-Methyl-3-oxobutanoate Reductase from Klebsiella pneumoniae IF03319. (1996), Biosci. Biotechnol. Biochem., 60, 760-764.
Organisms: Klebsiella pneumoniae, Klebsiella pneumoniae IFO3319
Protein: IFO3319 [Klebsiella pneumoniae, Klebsiella pneumoniae IFO3319]
Substrates and products: 2-methyl-3-oxobutanoate + NADPH + H+ <=> (2R,3S)-3-hydroxy-2-methylbutanoate + NADP+ [Klebsiella pneumoniae]; benzyl 2-methyl-3-oxobutanoate + NADPH -> benzyl (2R,3S)-3-hydroxy-2-methylbutanoate + NADP+ [Klebsiella pneumoniae, Klebsiella pneumoniae IFO3319]; ethyl 2-methyl-3-oxobutanoate + NADPH -> ethyl (2R,3S)-3-hydroxy-2-methylbutanoate + NADP+ [Klebsiella pneumoniae, Klebsiella pneumoniae IFO3319]; ethyl 2-oxocyclohexanecarboxylate + NADPH -> ethyl (1R,2S)-2-hydroxycyclohexanecarboxylate + NADP+ [Klebsiella pneumoniae]; ethyl 2-oxocyclopentanecarboxylate + NADPH -> ethyl (1R,2S)-2-hydroxycyclopentanecarboxylate + NADP+ [Klebsiella pneumoniae, Klebsiella pneumoniae IFO3319]; ethyl 3-oxobutyrate + NADPH -> ethyl (S)-3-hydroxybutyrate + NADP+ [Klebsiella pneumoniae, Klebsiella pneumoniae IFO3319]; ethyl (2R,3S)-3-hydroxy-2-methylbutanoate is a useful starting material for the synthesis of ferroelectric liquid crystal compounds and various other biologically active substances [Klebsiella pneumoniae, Klebsiella pneumoniae IFO3319]
Cofactors: NADPH (specific for) [Klebsiella pneumoniae]
Inhibitors (-): Cu2+ (1 mM completely inactivates the enzyme) [Klebsiella pneumoniae]; Fe2+ (1 mM completely inactivates the enzyme) [Klebsiella pneumoniae]; Mn2+ (1 mM completely inactivates the enzyme) [Klebsiella pneumoniae]; Zn2+ (1 mM completely inactivates the enzyme) [Klebsiella pneumoniae]
KM: 5.6 mM for 2-methyl-3-oxobutanoate [Klebsiella pneumoniae]; 12.5 mM for benzyl 2-methyl-3-oxobutanoate [Klebsiella pneumoniae]
Subunits: monomer (1 * 31000, SDS-PAGE) [Klebsiella pneumoniae]
Molecular weight: 30000 Da (gel filtration) [Klebsiella pneumoniae]; 31000 Da (1 * 31000, SDS-PAGE) [Klebsiella pneumoniae]
pH optimum: 7 (reduction reaction) [Klebsiella pneumoniae]; 10 (oxidation reaction) [Klebsiella pneumoniae]
Temperature optimum: 45 °C [Klebsiella pneumoniae]
pH stability: 5-8 [Klebsiella pneumoniae]
Thermal stability: 45 °C (stable up to 45øC, inactivated above 50øC, 10 min) [Klebsiella pneumoniae]
Purification: using ammonium sulfate fractionation, ion exchange chromatography, affinity chromatography, and gel filtration [Klebsiella pneumoniae]
Application: synthesis (ethyl (2R,3S)-3-hydroxy-2-methylbutanoate is a useful starting material for the synthesis of ferroelectric liquid crystal compounds and various other biologically active substances) [Klebsiella pneumoniae]